MNXR186568: reaction in the MetaNetX namespace

Reaction: a carotenoid beta-end group (MNXM10891) + 2 Acceptor (MNXM8975) = Carotenoid-phi-end-group (MNXM1101047) + 2 a reduced two electron carrier (MNXM36)
Not balanced or not checked.
Compounds:
- a carotenoid beta-end group (MNXM10891; metacycM:Carotenoid-beta-end-group), C19H28, charge 0, SMILES C=C(C)/C=C/C=C(C)/C=C/C1=C(C)CCCC1(C)C
- Acceptor (MNXM8975; keggC:C00028)
- Carotenoid-phi-end-group (MNXM1101047; seedM:cpd36580)
- a reduced two electron carrier (MNXM36; metacycM:Donor-H2), H4*, charge 0, SMILES [H][*]([H])([H])[H]

The same reaction in each source database:
- ModelSEED rxn45897: 2 Acceptor + Carotenoid-beta-end-group = 2 Donor-H2 + Carotenoid-phi-end-group
